Poor drug metabolism
KEGG disease H01171
Category: Inherited metabolic disorder

Many administered drugs are first activated by phase I drug-metabolizing enzymes, such as cytochrome P450 (CYP). There are some defective activity mutants due to CYP polymorphisms. In these cases, drugs are not metabolized, the high drug levels in blood are maintained, and toxic effects appear in the patients.

[Genes]
* CYP2C19 (cytochrome P450 family 2 subfamily C member 19)
* CYP2D6 (cytochrome P450 family 2 subfamily D member 6 (gene/pseudogene))

[Pathways]
* Drug metabolism - cytochrome P450 (hsa00982)

[Comment]
* In Caucasians and Asians, PM and allele frequency levels of CYPs (CYP2A6, CYP2C9, CYP2C19, CYP2D6, and CYP3A4) are summarized from previous findings.

[Cross-references]
* MeSH: C563703 C563835
* OMIM: 609535 608902

[References]
* Mizutani T. PM frequencies of major CYPs in Asians and Caucasians. Drug Metab Rev 35:99-106 (2003) doi:10.1081/DMR-120023681
* Gaikovitch EA et al. Polymorphisms of drug-metabolizing enzymes CYP2C9, CYP2C19, CYP2D6, CYP1A1, NAT2 and of P-glycoprotein in a Russian population. Eur J Clin Pharmacol 59:303-12 (2003) doi:10.1007/s00228-003-0606-2
* Kaneko A et al. High frequencies of CYP2C19 mutations and poor metabolism of proguanil in Vanuatu. Lancet 349:921-2 (1997) PMID:9093256
